MNXR149625: kaempferol,[reduced NADPH---hemoprotein reductase]:oxygen oxidoreductase (3'-hydroxylating)

Reaction: kaempferol + [Reduced NADPH---hemoprotein reductase] + O2 = quercetin + [Oxidized NADPH---hemoprotein reductase] + H2O
Not balanced or not checked.
Compounds:
- kaempferol (MNXM1672; chebi:58573), C15H9O6, charge -1, SMILES O=C1C([O-])=C(C2=CC=C(O)C=C2)OC2=C1C(O)=CC(O)=C2
- [Reduced NADPH---hemoprotein reductase] (MNXM728239; keggC:C03024)
- O2 (MNXM735438; chebi:15379), O2, charge 0, SMILES O=O
- quercetin (MNXM620; chebi:57694), C15H9O7, charge -1, SMILES O=C1C(O)=C(C2=CC(O)=C(O)C=C2)OC2=C1C(O)=CC([O-])=C2
- [Oxidized NADPH---hemoprotein reductase] (MNXM729103; keggC:C03161)
- H2O (WATER; mnx:WATER), H2O, charge 0, SMILES [H]O[H]
EC numbers: 1.14.14.81 (flavonoid 3',5'-hydroxylase); 1.14.14.82 (flavonoid 3'-monooxygenase)

The same reaction in each source database:
- KEGG R06538 (kaempferol,[reduced NADPH---hemoprotein reductase]:oxygen oxidoreductase (3'-hydroxylating)): Kaempferol + [Reduced NADPH---hemoprotein reductase] + Oxygen <=> Quercetin + [Oxidized NADPH---hemoprotein reductase] + H2O
